Depicts the JAK/STAT signaling pathway activated by the IL-2 receptor, leading to the phosphorylation and dimerization of STAT3 proteins
New Insights in Natural Bioactive Compounds for Periodontal Disease: Advanced Molecular Mechanisms and Therapeutic Potential. Nada Tawfig Hashim, et al. Molecules. 2025 Feb;30(4). PMC11858609, F5

Depicts the JAK/STAT signaling pathway activated by the IL-2 receptor, leading to the phosphorylation and dimerization of STAT3 proteins. Upon receptor activation, JAK2 phosphorylates STAT3, which subsequently dimerizes and translocates into the nucleus to promote the expression of pro-inflammatory cytokines. The pathway highlights the inhibitory effects of curcumin, resveratrol, and EGCG, which interfere with STAT3 phosphorylation and nuclear translocation, thereby reducing inflammation. Created with BioRender.com
